Organism: Metamycoplasma arthritidis (strain 158L3-1) (Mycoplasma arthritidis)

Member: Elongation factor P, gene efp (MARTH_orf281), UniProt B3PMC6
  Location: Cytoplasm
  Function: Involved in peptide bond synthesis. Stimulates efficient translation and peptide-bond synthesis on native or reconstituted 70S ribosomes in vitro. Probably functions indirectly by altering the affinity of the ribosome for aminoacyl-tRNA, thus increasing their reactivity as acceptors for peptidyl transferase.
  Evidence for the pathway: by sequence model

Pathway: polypeptide chain elongation (protein biosynthesis) in Metamycoplasma arthritidis (strain 158L3-1) (Mycoplasma arthritidis).
